GCY1 (SGD:S000005646)
GO-CAM causal activity model. Organism: Saccharomyces cerevisiae S288C.

Annotated activities:
- GCY1 has alcohol dehydrogenase (NADP+) activity [direct assay: PMID 10818358]
- GCY1 has aldose reductase (NADPH) activity; input glyceraldehyde [direct assay: PMID 11306085]
- GCY1 has glycerol 2-dehydrogenase (NADP+) activity [mutant phenotype: PMID 22979944]
- GCY1 has mRNA binding [direct assay: PMID 20844764]
- GCY1 acts in D-xylose catabolic process [direct assay: PMID 12271459]
- GCY1 acts in arabinose catabolic process [direct assay: PMID 12271459]
- GCY1 acts in glycerol catabolic process [mutant phenotype: PMID 22979944]
- GCY1 acts in cellular response to oxidative stress [genetic interaction: PMID 17919749]
- GCY1 has oxidoreductase activity [direct assay: PMID 17962934]
Other statements:
- GCY1 (located in cytoplasm) [high throughput direct assay: PMID 14562095]
- GCY1 (located in nucleus) [high throughput direct assay: PMID 14562095]
- alcohol dehydrogenase (NADP+) activity